Organism: Pseudomonas aeruginosa (strain ATCC 15692 / DSM 22644 / CIP 104116 / JCM 14847 / LMG 12228 / 1C / PRS 101 / PAO1)

Sub-pathway: lipid IV(A) from (3R)-3-hydroxytetradecanoyl-[acyl-carrier-protein] and UDP-N-acetyl-alpha-D-glucosamine
Step 1 of 6: Acyl-[acyl-carrier-protein]--UDP-N-acetylglucosamine O-acyltransferase, gene lpxA (PA3644), UniProt Q9X6P4, EC 2.3.1.129
  a (3R)-hydroxyacyl-[ACP] + UDP-N-acetyl-alpha-D-glucosamine = a UDP-3-O-[(3R)-3-hydroxyacyl]-N-acetyl-alpha-D-glucosamine + holo-[ACP] [RHEA:67812]
  Location: Cytoplasm
  Evidence for the pathway: by sequence model
Step 2 of 6: UDP-3-O-acyl-N-acetylglucosamine deacetylase, gene lpxC (PA4406), UniProt P47205, EC 3.5.1.108
  a UDP-3-O-[(3R)-3-hydroxyacyl]-N-acetyl-alpha-D-glucosamine + H2O = a UDP-3-O-[(3R)-3-hydroxyacyl]-alpha-D-glucosamine + acetate [RHEA:67816] PMID:9068651
  Cofactors: Zn(2+)
  Evidence for the pathway: by sequence model
Step 4 of 6: UDP-2,3-diacylglucosamine hydrolase, gene lpxH (PA1792), UniProt Q9I2V0, EC 3.6.1.54
  UDP-2-N,3-O-bis[(3R)-3-hydroxytetradecanoyl]-alpha-D-glucosamine + H2O = 2-N,3-O-bis[(3R)-3-hydroxytetradecanoyl]-alpha-D-glucosaminyl 1-phosphate + UMP + 2 H(+) [RHEA:25213] PMID:12000771
  Cofactors: Mn(2+)
  Location: Cell inner membrane; Peripheral membrane protein; Cytoplasmic side
  Function: Hydrolyzes the pyrophosphate bond of UDP-2,3-diacylglucosamine to yield 2,3-diacylglucosamine 1-phosphate (lipid X) and UMP by catalyzing the attack of water at the alpha-P atom. Involved in the biosynthesis of lipid A, a phosphorylated glycolipid that anchors the lipopolysaccharide to the outer membrane of the cell. Can functionally complement lpxH deficiency in E.coli.
  Evidence for the pathway: curator inference (PMID:12000771)
Step 6 of 6: Tetraacyldisaccharide 4'-kinase, gene lpxK (PA2981), UniProt Q9HZM3, EC 2.7.1.130
  a lipid A disaccharide + ATP = a lipid IVA + ADP + H(+) [RHEA:67840]
  Evidence for the pathway: by sequence model

Pathway: lipid IV(A) biosynthesis (glycolipid biosynthesis) in Pseudomonas aeruginosa (strain ATCC 15692 / DSM 22644 / CIP 104116 / JCM 14847 / LMG 12228 / 1C / PRS 101 / PAO1).
